Major signaling pathways in chemoresistance and PDK1 implication
Targeting PDK1 for Chemosensitization of Cancer Cells. Aikaterini Emmanouilidi, et al. Cancers (Basel). 2017 Oct;9(10):140. PMC5664079, Figure 1

Major signaling pathways in chemoresistance and PDK1 implication. PDK1 is implicated in a number of signaling pathways and cancers. Complex formation with COL11A1 results in PDK1 stabilization and resistance to ubiquitin (Ub)-proteasome pathway degradation in epithelial ovarian carcinoma, its instigation by sfRON leads to EMT in high-grade serous ovarian cancer, whereas PDK1 inhibition combined with CAMKK2 inhibition leads to reduction of phospho-Akt levels and decreased platinum resistance in ovarian cancer. Sensitization of breast cancer cells to drugs such as tamoxifen and paclitaxel is correlated with the effect and sustaining of PI3K and ER signaling through SGK1/3 and Foxo1/3 isoforms, where components such as PPARβ/δ have a stimulating effect, and PDK1 inhibitors such as 2-O-Bn-InsP5 and OSU-03012 have proven to be effective. In other types of cancer, proteins such as MTDH and TCRP1 are shown to directly or indirectly activate PDK1, and the tumour suppressor TUSC4 is shown to form a complex with it and negatively regulate the signaling cascade.

Text mining of the figure suggests these Homo sapiens genes: PDK1, CAMKK2, COL11A1, MTDH
